FAM83A (Homo sapiens): relations recorded in Comparative Toxicogenomics Database
Pathway Commons computed the links between genes from records about chemicals. Many just mean that two genes share a chemical or a treatment in the cited papers.

FAM83A changes the state of GSK3B.
FAM83A controls expression of CTNNB1.
FAM83A has its expression controlled by TGFB1 [PMID 30165855].
FAM83A is affected by 17beta-estradiol [PMID 30165855, 31614463]; 5-aza-2'-deoxycytidine [PMID 18448484]; Aflatoxin B2 alpha [PMID 30157460]; CGP 52608 [PMID 28238834]; N(alpha)-methyl-L-tryptophan [PMID 31054353]; aflatoxin B1 [PMID 28458013]; all-trans-retinoic acid [PMID 23830798]; arsenite(3-) [PMID 19716837]; benzo[a]pyrene [PMID 27901495]; bisphenol A [PMID 31601247]; butan-1-ol [PMID 29432896]; butanal [PMID 26079696]; cadmium dichloride [PMID 26472689]; chloropicrin [PMID 28476498]; diazinon [PMID 22964155]; fulvestrant [PMID 31601247]; methylarsonous acid [PMID 18448484, 19716837]; silicon dioxide [PMID 25895662]; sodium arsenite [PMID 18448484, 24570342, 34032870]; sulforaphane [PMID 31838189]; testosterone [PMID 33359661]; trichostatin A [PMID 18448484]; valproic acid [PMID 29154799].
FAM83A is in a complex with RORA.